Kat2b (MGI:MGI:1343094)
GO-CAM causal activity model. Organism: Mus musculus.

Annotated activities:
- Kat2b has L-lysine N6-acetyltransferase activity, acting on acetyl phosphate as donor; input Csrp3 [direct assay: PMID 18250163]
- Kat2b has RNA polymerase II transcription regulatory region sequence-specific DNA binding [direct assay: PMID 21402781]
- Kat2b has histone H3K9 acetyltransferase activity; causally upstream of or within internal peptidyl-lysine acetylation (occurs in hepatocyte; input G6pc1; input Pck1) [genetic interaction: PMID 24051374]
- Kat2b has histone acetyltransferase activity [direct assay: PMID 9742083]
- Kat2b acts causally upstream of or within positive regulation of transcription by RNA polymerase II [genetic interaction: PMID 15601857]
- Kat2b acts causally upstream of or within protein acetylation [author statement supported by traceable reference: PMID 10722926]
- Kat2b acts causally upstream of or within positive regulation of gluconeogenesis (occurs in liver; input G6pc1; input Pck1) [genetic interaction: PMID 24051374]
- Kat2b acts causally upstream of or within regulation of DNA-templated transcription [author statement supported by traceable reference: PMID 10722926]
- Kat2b acts causally upstream of or within positive regulation of DNA-templated transcription [direct assay: PMID 15647252]
- Kat2b has protein binding; input Crebbp [physical interaction: PMID 9742083]
- Kat2b has protein binding; input Hnf1b [physical interaction: PMID 15647252]
- Kat2b has protein binding; input Ep300 [physical interaction: PMID 9742083]
- Kat2b has protein binding; input Myocd [physical interaction: PMID 15601857]
- Kat2b has protein binding; input Crtc2 [physical interaction: PMID 24051374]
- Kat2b has transcription coactivator activity [direct assay: PMID 15509593]
Other statements:
- Kat2b (located in A band (part of heart; part of cardiac muscle cell)) [direct assay: PMID 18250163]
- Kat2b (located in I band (part of heart; part of cardiac muscle cell)) [direct assay: PMID 18250163]
- Kat2b (located in actomyosin (part of cardiac muscle cell; part of heart)) [direct assay: PMID 18250163]
- Kat2b (located in kinetochore) [direct assay: PMID 14519686]
- Kat2b (located in nucleus (part of heart; part of cardiac muscle cell)) [direct assay: PMID 18250163]
- Kat2b (located in nucleus) [direct assay: PMID 15509593]
- Kat2b (part of ATAC complex) [direct assay: PMID 20508642]
- Kat2b (part of histone acetyltransferase complex) [direct assay: PMID 9742083]